MNXR178649: TRANS-RXN-30.cp

Reaction: PMF [side 1] + alpha-D-xylose [side 1] = PMF [side 2] + alpha-D-xylose [side 2]
Mass and charge balanced. Transport between compartments.
Compounds:
- PMF (MNXM01; mnx:PMF), H, charge 1, SMILES [H+]
- alpha-D-xylose (MNXM146363; chebi:28518), C5H10O5, charge 0, SMILES O[C@@H]1[C@@H](O)[C@@H](O)OC[C@H]1O

The same reaction in each source database:
- ModelSEED rxn29094 (TRANS-RXN-30.cp): H+ [outside] + alpha-D-Xylose [outside] = H+ [inside] + alpha-D-Xylose [inside]
- ModelSEED rxn29667 (TRANS-RXNAVI-26524.ce.brachyexp.XYLOSE_XYLOSE; TRANS-RXN-30.cp): H+ [outside] + alpha-D-Xylose [outside] = H+ [inside] + alpha-D-Xylose [inside]
